MIBiG BGC0002219: (-)-(R)-nephthenol

Organism: Stereum hirsutum FP-91666 SS1 (NCBI taxon 721885)
Biosynthetic class: terpene
Locus: JH687388.1, positions 627204-653681. Evidence linking the locus to the compound: Heterologous expression
Annotation: completeness unknown, quality questionable.

Compounds
- (-)-(R)-nephthenol: SMILES C/C/1=C\CC/C(=C/C[C@@H](CC/C(=C/CC1)/C)C(C)(C)O)/C; database ids pubchem:6443020

Genes, in cluster order
- STEHIDRAFT_122776 (EIM84824.1): terpenoid synthase. predicted role: biosynthetic, additional
- STEHIDRAFT_132357 (EIM84825.1): terpenoid synthase. predicted role: biosynthetic, additional
- STEHIDRAFT_158536 (EIM84826.1): cytochrome P450. predicted role: biosynthetic, additional; domains p450
- STEHIDRAFT_99663 (EIM84827.1): UDP-Glycosyltransferase/glycogen phosphorylase
- STEHIDRAFT_148133 (EIM84828.1): cytochrome P450. predicted role: biosynthetic, additional; domains p450
- STEHIDRAFT_81527 (EIM84829.1): fatty acid-2 hydroxylase
- STEHIDRAFT_99669 (EIM84830.1): hypothetical protein
- STEHIDRAFT_148138 (EIM84831.1): FAD/NAD-P-binding domain-containing protein. predicted role: other
- STEHIDRAFT_122781 (EIM84832.1): Piwi-domain-containing protein

References: PMID 30905831